Pathway: L-lysine biosynthesis via AAA pathway
Organism: Deinococcus radiodurans (strain ATCC 13939 / DSM 20539 / JCM 16871 / CCUG 27074 / LMG 4051 / NBRC 15346 / NCIMB 9279 / VKM B-1422 / R1)

Class: Amino-acid biosynthesis

Sub-pathway: L-lysine from L-alpha-aminoadipate (Thermus route)
Step 2 of 5: [LysW]-aminoadipate kinase, gene lysZ (DR_1420), UniProt Q9RUG6, EC 2.7.2.17
  [amino-group carrier protein]-C-terminal-N-(1,4-dicarboxybutan-1-yl)-L-glutamine + ATP = [amino-group carrier protein]-C-terminal-N-(1-carboxy-5-phosphooxy-5-oxopentan-1-yl)-L-glutamine + ADP [RHEA:41944]
  Location: Cytoplasm
  Evidence for the pathway: by sequence model
Step 3 of 5: [LysW]-L-2-aminoadipate 6-phosphate reductase, gene lysY (DR_0963), UniProt Q9RVQ9, EC 1.2.1.103
  [amino-group carrier protein]-C-terminal-N-(1-carboxy-5-oxopentan-1-yl)-L-glutamine + phosphate + NADP(+) = [amino-group carrier protein]-C-terminal-N-(1-carboxy-5-phosphooxy-5-oxopentan-1-yl)-L-glutamine + NADPH + H(+) [RHEA:41948]
  Location: Cytoplasm
  Function: Catalyzes the NADPH-dependent reduction of [LysW]-aminoadipate 6-phosphate to yield [LysW]-aminoadipate 6-semialdehyde.
  Evidence for the pathway: by sequence model
Step 4 of 5: [LysW]-aminoadipate semialdehyde transaminase, gene lysJ (DR_0794), UniProt Q9RW75, EC 2.6.1.118
  [amino-group carrier protein]-C-terminal-gamma-(L-lysyl)-L-glutamate + 2-oxoglutarate = [amino-group carrier protein]-C-terminal-N-(1-carboxy-5-oxopentan-1-yl)-L-glutamine + L-glutamate [RHEA:41952]
  Cofactors: pyridoxal 5'-phosphate
  Location: Cytoplasm
  Evidence for the pathway: by sequence model
Step 5 of 5: [LysW]-lysine hydrolase, gene lysK (DR_1413), UniProt Q9RUH3, EC 3.5.1.130
  [amino-group carrier protein]-C-terminal-gamma-(L-lysyl)-L-glutamate + H2O = [amino-group carrier protein]-C-terminal-L-glutamate + L-lysine [RHEA:48684]
  Cofactors: Zn(2+), Co(2+)
  Location: Cytoplasm
  Function: Catalyzes the release of L-lysine from [LysW]-gamma-L-lysine.
  Evidence for the pathway: by sequence model
